Trihalomethanes
Homo sapiens, Comparative Toxicogenomics Database, MeSH D022882

Trihalomethanes affects the expression of protein:
- SCGB1A1 (PMID 20833607)

Interactions in context:
- CYP2E1 gene SNP results in increased susceptibility to Trihalomethanes (PMID 15289170)
- CYP2E1 polymorphism affects the susceptibility to Trihalomethanes (PMID 20675267)
- [Trihalomethanes results in increased abundance of chlorodibromomethane] which results in increased activity of GPT protein (PMID 25847167)
- GSTT1 affects the susceptibility to Trihalomethanes (PMID 20675267)
- GSTZ1 polymorphism affects the susceptibility to Trihalomethanes (PMID 20675267)

Effects on cell and tissue processes:
- [Trihalomethanes results in increased abundance of Chloroform] which results in decreased flagellated sperm motility, in Semen (PMID 31783240)
- [Trihalomethanes results in increased abundance of chlorodibromomethane] which results in increased L-alanine:2-oxoglutarate aminotransferase activity, in Serum (PMID 25847167)
- [Trihalomethanes results in increased abundance of chlorodibromomethane] which results in decreased spermatogenesis, in Semen (PMID 31783240)
- [Trihalomethanes results in increased abundance of Chloroform] which results in decreased spermatogenesis, in Semen (PMID 31783240)
